Reaction: Delta24-25-sitosterol (MNXM13307) = isofucosterol (MNXM737160)
Mass and charge balanced.
Compounds:
- Delta24-25-sitosterol (MNXM13307; metacycM:CPD-4142), C29H48O, charge 0, SMILES CCC(CC[C@@H](C)[C@H]1CC[C@H]2[C@@H]3CC=C4C[C@@H](O)CC[C@]4(C)[C@H]3CC[C@]12C)=C(C)C
- isofucosterol (MNXM737160; chebi:28604), C29H48O, charge 0, SMILES C/C=C(/CC[C@@H](C)[C@H]1CC[C@H]2[C@@H]3CC=C4C[C@@H](O)CC[C@]4(C)[C@H]3CC[C@]12C)C(C)C

The same reaction in each source database:
- MetaCyc: isofucosterol => Delta24-25-sitosterol
- ModelSEED: delta5-Avenasterol = delta24-25-sitosterol

Names: RXN-4221.c; RXN-4221.r

Source identifiers: MetaCyc RXN-4221, ModelSEED rxn23904, ModelSEED rxn23905
MetaNetX MNXR121700
